Drug: Metalol hydrochloride (USAN)
KEGG drug D04953

Properties
Formula: C11H18N2O3S. HCl
Exact mass: 294.0805
Mol weight: 294.80

Efficacy
beta-Adrenergic receptor antagonist

Targets
ADRB2

Pathways of the targets
Neuroactive ligand-receptor interaction (hsa04080)

Classification
Target-based classification of drugs > G Protein-coupled receptors > Rhodopsin family > Adrenaline > ADRB2

Comment
Anti-adrenergic (beta-receptor)

Cross-references
CAS: 955-48-6
PubChem: 47206698
LigandBox: D04953
